Organism: Arabidopsis thaliana
Cofactors: Mg2+
EC: 2.7.9.1

## Reactions catalysed
pyruvate + Adenosine triphosphate + Phosphate => Phosphoenolpyruvate + Adenosine monophosphate + Pyrophosphate

## Function
Formation of phosphoenolpyruvate. May be involved in regulating the flux of carbon into starch and fatty acids of seeds and in the remobilization of nitrogen reserves in senescing leaves.

Enzyme or complex: Pyruvate, phosphate dikinase 1 (Pyruvate, phosphate dikinase 1, chloroplastic, PPDK, UniProt O23404)